Trim31: innate immunity interactions
Curated in InnateDB. Organism: Mus musculus.

- Shc1 interacts with Trim31 (physical association). anti tag coimmunoprecipitation, epithelial cell, embryonic kidney cell line, PMID 19665990; coimmunoprecipitation, small intestine, PMID 19665990
- Trim31 interacts with Mavs (physical association). anti bait coimmunoprecipitation, macrophage, peritoneal macrophage, PMID 27992402